Ortholog: zinc finger protein IDD14/15/16
KEGG ortholog K25871
Symbol: IDD14_15_16

Functional classification
KEGG Orthology (KO) > Brite Hierarchies > Protein families: genetic information processing > Transcription factors
Transcription factors > Eukaryotic type > Zinc finger > Cys2His2 others

Genes in model organisms
Arabidopsis thaliana (thale cress): IDD16, IDD14, SGR5
Oryza sativa japonica (Japanese rice): 4345790, 4347215

References
Cui D et al. The arabidopsis IDD14, IDD15, and IDD16 cooperatively regulate lateral organ morphogenesis and gravitropism by promoting auxin biosynthesis and transport. PLoS Genet 9:e1003759 (2013) doi:10.1371/journal.pgen.1003759
